A compound

Properties:
  Formula: C22H31ClO3
  Exact mass: 378.1962
  Mol weight: 378.9327

The compound described above: 12alpha-(Chloromethyl)-12-hydroxy-pregn-4-ene-3,20-dione
KEGG compound C14923

Cross-references:
  PubChem: 17395921
  ChEBI: 79448
  NIKKAJI: J2.790.722I
